Reaction: D-mannose + Protein N-phosphohistidine = alpha-D-mannose 6-phosphate + 2 H(+) + Protein histidine
Mass and charge balanced.

The same reaction in each source database:
- SABIO-RK: Protein N-phosphohistidine + D-Mannose = D-Mannose 6-phosphate + Protein histidine

Names: protein-N(pi)-phosphohistidine--D-mannose phosphotransferase
EC numbers: 2.7.1.191 (protein-N(pi)-phosphohistidine--D-mannose phosphotransferase)
Source identifiers: SABIO-RK 378
MetaNetX MNXR132711
